Organism: Haemophilus influenzae (strain ATCC 51907 / DSM 11121 / KW20 / Rd)

Member: 1,4-dihydroxy-2-naphthoyl-CoA synthase, gene menB (HI_0968), UniProt P44960, EC 4.1.3.36
  2-succinylbenzoyl-CoA + H(+) = 1,4-dihydroxy-2-naphthoyl-CoA + H2O [RHEA:26562]
  Cofactors: hydrogencarbonate
  Function: Converts o-succinylbenzoyl-CoA (OSB-CoA) to 1,4-dihydroxy-2-naphthoyl-CoA (DHNA-CoA).
  Evidence for the pathway: by sequence model
Member: o-succinylbenzoate synthase, gene menC (HI_0969), UniProt P44961, EC 4.2.1.113
  (1R,6R)-6-hydroxy-2-succinyl-cyclohexa-2,4-diene-1-carboxylate = 2-succinylbenzoate + H2O [RHEA:10196]
  Cofactors: a divalent metal cation
  Evidence for the pathway: by sequence model
Member: 2-succinyl-5-enolpyruvyl-6-hydroxy-3-cyclohexene-1-carboxylate synthase, gene menD (HI_0283), UniProt P44612, EC 2.2.1.9
  isochorismate + 2-oxoglutarate + H(+) = 5-enolpyruvoyl-6-hydroxy-2-succinyl-cyclohex-3-ene-1-carboxylate + CO2 [RHEA:25593]
  Cofactors: Mg(2+), Mn(2+), thiamine diphosphate
  Function: Catalyzes the thiamine diphosphate-dependent decarboxylation of 2-oxoglutarate and the subsequent addition of the resulting succinic semialdehyde-thiamine pyrophosphate anion to isochorismate to yield 2-succinyl-5-enolpyruvyl-6-hydroxy-3-cyclohexene-1-carboxylate (SEPHCHC).
  Evidence for the pathway: by sequence model
Member: 2-succinylbenzoate--CoA ligase, gene menE (HI_0194), UniProt P44565, EC 6.2.1.26
  2-succinylbenzoate + ATP + CoA = 2-succinylbenzoyl-CoA + AMP + diphosphate [RHEA:17009]
  Evidence for the pathway: by sequence model
Member: Isochorismate synthase MenF, gene menF (HI_0285), UniProt P44613, EC 5.4.4.2
  chorismate = isochorismate [RHEA:18985]
  Cofactors: Mg(2+)
  Evidence for the pathway: by sequence model
Member: Putative 2-succinyl-6-hydroxy-2,4-cyclohexadiene-1-carboxylate synthase, gene menH (HI_0282), UniProt P44611, EC 4.2.99.20
  5-enolpyruvoyl-6-hydroxy-2-succinyl-cyclohex-3-ene-1-carboxylate = (1R,6R)-6-hydroxy-2-succinyl-cyclohexa-2,4-diene-1-carboxylate + pyruvate [RHEA:25597]
  Function: Catalyzes a proton abstraction reaction that results in 2,5-elimination of pyruvate from 2-succinyl-5-enolpyruvyl-6-hydroxy-3-cyclohexene-1-carboxylate (SEPHCHC) and the formation of 2-succinyl-6-hydroxy-2,4-cyclohexadiene-1-carboxylate (SHCHC).
  Evidence for the pathway: by sequence model

Sub-pathway: menaquinol from 1,4-dihydroxy-2-naphthoate
Step 1 of 2: 1,4-dihydroxy-2-naphthoate octaprenyltransferase, gene menA (HI_0509), UniProt P44739, EC 2.5.1.74
  an all-trans-polyprenyl diphosphate + 1,4-dihydroxy-2-naphthoate + H(+) = a 2-demethylmenaquinol + CO2 + diphosphate [RHEA:26478]
  Location: Cell inner membrane; Multi-pass membrane protein
  Function: Conversion of 1,4-dihydroxy-2-naphthoate (DHNA) to demethylmenaquinone (DMK).
  Evidence for the pathway: by sequence model

Pathway: menaquinone biosynthesis (quinol/quinone metabolism) in Haemophilus influenzae (strain ATCC 51907 / DSM 11121 / KW20 / Rd).
